MNXR175737: RXN-10014.c

Reaction: [1-(2-amino-7-methyl-4-oxo-7,8-dihydro-3H-pteridin-6-yl)]ethyl-(4-aminophenyl)-1-deoxy-5-[1-alpha -D- ribofuranosyl triphosphate]-D-ribitol + (S)-2-hydroxyglutarate = diphosphate + demethylated 7,8-dihydromethanopterin
Not balanced or not checked.
Compounds:
- [1-(2-amino-7-methyl-4-oxo-7,8-dihydro-3H-pteridin-6-yl)]ethyl-(4-aminophenyl)-1-deoxy-5-[1-alpha -D- ribofuranosyl triphosphate]-D-ribitol (MNXM10401; metacycM:CPD-10771), C25H35N6O18P3, charge -4, SMILES C[C@@H]1NC2=C(N=C1[C@@H](C)NC1=CC=C(C[C@H](O)[C@H](O)[C@H](O)CO[C@H]3O[C@H](COP(=O)([O-])OP(=O)([O-])OP(=O)([O-])[O-])[C@@H](O)[C@H]3O)C=C1)C(=O)NC(N)=N2
- (S)-2-hydroxyglutarate (MNXM733231; chebi:16782), C5H6O5, charge -2, SMILES O=C([O-])CC[C@H](O)C(=O)[O-]
- diphosphate (MNXM11; chebi:33019), HO7P2, charge -3, SMILES [H]OP(=O)([O-])OP(=O)([O-])[O-]
- demethylated 7,8-dihydromethanopterin (MNXM507636; seedM:cpd22810), C28H34N6O16P, charge -3, SMILES NC1=NC2=NC=C(CNC3=CC=C(C[C@H](O)[C@H](O)[C@H](O)CO[C@H]4O[C@H](COP(=O)([O-])O[C@@H](CCC(=O)[O-])C(=O)[O-])[C@@H](O)[C@H]4O)C=C3)N=C2C(=O)N1

The same reaction in each source database:
- ModelSEED rxn20805 (RXN-10014.c): (S)-2-Hydroxyglutarate + 7,8-H2pterin-6-ylmethyl-l-(4-aminophenyl)-1-deoxy-5-[1-alpha -D- ribofuranosyl triphosphate]-D-ribitol = PPi + demethylated 7,8-dihydromethanopterin
